Olfr1086 (MGI:MGI:3030920)
Organism: Mus musculus
Type: Gene Ontology causal activity model

Annotated activities:
- Or5t7 acts causally upstream of or within sensory perception of smell [sequence alignment: PMID 14611657]
- Or5t7 acts causally upstream of or within G protein-coupled receptor signaling pathway [sequence alignment: PMID 14611657]
- Or5t7 has olfactory receptor activity [sequence alignment: PMID 14611657]
Other statements:
- Or5t7 (located in membrane) [sequence alignment: PMID 14611657]